EC 2.1.1.283: emodin O-methyltransferase (BRENDA)
Reaction: S-adenosyl-L-methionine + emodin = S-adenosyl-L-homocysteine + Questin
Class: Transferases > Transferring one-carbon groups > Methyltransferases
Synonyms: CGZ69_28180, EOMT, More, O-methyltransferase, OMT, SpOMT7740
MetaCyc pathways: geodin biosynthesis

Chen, Z.G.; Fujii, I.; Ebizuka, Y.; Sankawa, U. Emodin O-methyltransferase from Aspergillus terreus (1992), Arch. Microbiol., 158, 29-34.
Organisms: Aspergillus terreus, Aspergillus terreus IMI 16043
Natural substrates and products: S-adenosyl-L-methionine + emodin -> S-adenosyl-L-homocysteine + questin (the enzyme is involved in biosynthesis of the seco-anthraquinone (+)-geodin) [Aspergillus terreus, Aspergillus terreus IMI 16043]
Substrates and products: S-adenosyl-L-methionine + 1,3,8-trihydroxy-6-methoxy-9,10-anthraquinone -> ? (i.e. citreorosein, 22% of the activity compared to emodin) [Aspergillus terreus, Aspergillus terreus IMI 16043]; S-adenosyl-L-methionine + 7-chloroemodin -> ? (18% of the activity compared to emodin) [Aspergillus terreus, Aspergillus terreus IMI 16043]; S-adenosyl-L-methionine + catenarin -> ? (80% of the activity compared to emodin) [Aspergillus terreus, Aspergillus terreus IMI 16043]; S-adenosyl-L-methionine + emodin -> S-adenosyl-L-homocysteine + questin [Aspergillus terreus, Aspergillus terreus IMI 16043]
Metals and ions: Mg2+ or Mn2+ is not an absolute requirement, nor increases the enzyme activity [Aspergillus terreus]
Inhibitors (-): 4-chloromercuribenzene sulfonate (potent inhibition) [Aspergillus terreus]; iodoacetate (slight inhibition) [Aspergillus terreus]; no inhibition by metal chelating agents [Aspergillus terreus]
KM: 0.00034 mM for emodin (pH 8.0, 30°C) [Aspergillus terreus]; 0.0041 mM for S-adenosyl-L-methionine (pH 8.0, 30°C) [Aspergillus terreus]
Specific activity: 3.18 µmol/min/mg (pH 8.0, 30°C) [Aspergillus terreus]
Source tissue: mycelium [Aspergillus terreus]
Subunits: homohexamer (6 * 53600, SDS-PAGE) [Aspergillus terreus]
Molecular weight: 53600 Da (6 * 53600, SDS-PAGE) [Aspergillus terreus]; 322000 Da (gel filtration) [Aspergillus terreus]
pH optimum: 7-8 [Aspergillus terreus]
pH range: 5.7-9 (half maximal activity at pH 5.7 and pH 9.0) [Aspergillus terreus]
Temperature optimum: 30 °C (assay at) [Aspergillus terreus]
pI: 4.4 (isoelectric focusing) [Aspergillus terreus]
Names used: EOMT [Aspergillus terreus]

Parajuli, P.; Pandey, R.P.; Nguyen, T.H.T.; Dhakal, D.; Sohng, J.K. Substrate scope of O-methyltransferase from Streptomyces peucetius for biosynthesis of diverse natural products methoxides (2018), Appl. Biochem. Biotechnol., 184, 1404-1420 .
Organisms: Streptomyces peucetius subsp. caesius, Streptomyces peucetius subsp. caesius ATCC 27952
Protein: A0A1B1W6Z7 [Streptomyces peucetius subsp. caesius, Streptomyces peucetius subsp. caesius ATCC 27952]
Substrates and products: the enzyme shows a broad substrate specificity. SpOMT7740 catalyzes the O-methylation reaction to form various natural and non-natural O-methoxides, includes 7-hydroxy-8-O-methoxy flavone, 3-O-methoxy flavone, three mono-, di-, and tri-O-methoxy genistein, mono-O-methoxy phloretin, mono-O-methoxy luteolin, 3-O-methoxy beta-sitosterol, and O-methoxy anthraquinones (emodin and aloe emodin) and O-methoxy anthracycline (daunorubicin) exhibiting diverse substrate flexibility. Mass spectrometric analysis of reaction products. 7,8-Dihydroxyflavone is the best substrate for bioconversion to 7-hydroxy-8-O-methoxy flavone. The enzyme seems to prefer methylation of hydroxy groups at C8 position. No or poor activity with doxorubicin and daunorubicin [Streptomyces peucetius subsp. caesius]; S-adenosyl-L-methionine + 3,5,7,8,3',4'-hexahydroxyflavone -> S-adenosyl-L-homocysteine + 3,5,7,3',4'-pentahydroxy-8-methoxyflavone [Streptomyces peucetius subsp. caesius]; S-adenosyl-L-methionine + 3-hydroxyflavone -> S-adenosyl-L-homocysteine + 3-methoxyflavone (lower activity) [Streptomyces peucetius subsp. caesius]; S-adenosyl-L-methionine + 7,8-dihydroxyflavone -> S-adenosyl-L-homocysteine + 7-hydroxy-8-methoxyflavone (best substrate) [Streptomyces peucetius subsp. caesius]; S-adenosyl-L-methionine + aloe emodin -> S-adenosyl-L-homocysteine + 8-methoxy-1-hydroxy-3-(hydroxymethyl)anthracene-9,10-dione (low activity) [Streptomyces peucetius subsp. caesius]; S-adenosyl-L-methionine + beta-sitosterol -> S-adenosyl-L-homocysteine + 3-methoxy-beta-sitosterol (low activity) [Streptomyces peucetius subsp. caesius]; S-adenosyl-L-methionine + emodin -> S-adenosyl-L-homocysteine + questin (low activity) [Streptomyces peucetius subsp. caesius]; S-adenosyl-L-methionine + genistein -> S-adenosyl-L-homocysteine + O-methoxy-genistein (when genistein is used as substrate, mass spectras of three O-methoxy genistein (mono-, di-, and tri-O-methoxy genistein) are detected, low activity) [Streptomyces peucetius subsp. caesius]; S-adenosyl-L-methionine + luteolin -> S-adenosyl-L-homocysteine + mono-methoxy-luteolin (lower activity) [Streptomyces peucetius subsp. caesius]; S-adenosyl-L-methionine + phloretin -> S-adenosyl-L-homocysteine + mono-methoxy-phloretin (lower activity) [Streptomyces peucetius subsp. caesius]
Cofactors: S-adenosyl-L-methionine [Streptomyces peucetius subsp. caesius]
Metals and ions: Mg2+ (required, best cation) [Streptomyces peucetius subsp. caesius]; no or poor effect by Ca2+, Ni2+, Fe2+, Fe3+, and EDTA [Streptomyces peucetius subsp. caesius]
Inhibitors (-): Co2+ (complete inhibition) [Streptomyces peucetius subsp. caesius]; Cu2+ (complete inhibition) [Streptomyces peucetius subsp. caesius]; Zn2+ (complete inhibition) [Streptomyces peucetius subsp. caesius]
Function: evolution (O-methyltransferases (OMTs) are categorized into three classes, where class 1 and class 2 are involved in the methylation of phenolic hydroxyl residues and class 3 is involved in the methylation of carboxyl groups to yield methyl esters) [Streptomyces peucetius subsp. caesius]; metabolism (methyltransferases are involved in post-modification during biosynthesis of secondary metabolites performing terminal modification) [Streptomyces peucetius subsp. caesius]; O-methyltransferases (OMTs) are commonly regiospecific [Streptomyces peucetius subsp. caesius]
Subunits: x * 38000, recombinant enzyme, SDS-PAGE [Streptomyces peucetius subsp. caesius]
pH optimum: 7-7.5 (recombinant enzyme) [Streptomyces peucetius subsp. caesius]
pH range: 3-11.3 (activity range, recombinant enzyme) [Streptomyces peucetius subsp. caesius]
Temperature optimum: 37 °C (recombinant enzyme) [Streptomyces peucetius subsp. caesius]
Temperature range: 20-75 °C (activity range, recombinant enzyme) [Streptomyces peucetius subsp. caesius]
Cloning: gene SpOMT7740, sequence comparisons and phylogenetic analysis, recombinant expression in Escherichia coli strain BL21(DE3), subcloning in Escherichia coli strain XL-1 Blue [Streptomyces peucetius subsp. caesius]
Purification: recombinant enzyme from Escherichia coli strain BL21(DE3) [Streptomyces peucetius subsp. caesius]
Application: synthesis (O-methyltransferases (OMTs) from microorganism sources have broad scope to methylate diverse classes of plant natural products to synthesize methyl derivatives. Enzyme SpOMT2884 from Streptomyces peucetius cloned into Escherichia coli shows the possibility of generating diverse O-methyl flavonoids 7,8-dihydroxyflavone (7,8-DHF), luteolin, quercetin, rutin, naringenin, daidzein, and formononetin) [Streptomyces peucetius subsp. caesius]
Names used: CGZ69_28180 [Streptomyces peucetius subsp. caesius]; see also 2.1.1.88, cf. EC 2.1.1.42 [Streptomyces peucetius subsp. caesius]; O-methyltransferase [Streptomyces peucetius subsp. caesius]; OMT [Streptomyces peucetius subsp. caesius]; SpOMT7740 [Streptomyces peucetius subsp. caesius]

Xue, Y.; Liang, Y.; Zhang, W.; Geng, C.; Feng, D.; Huang, X.; Dong, S.; Zhang, Y.; Sun, J.; Qi, F.; Lu, X. Characterization and structural analysis of emodin-O-methyltransferase from Aspergillus terreus (2022), J. Agric. Food Chem., 70, 5728-5737.
Organisms: Aspergillus terreus, Aspergillus terreus NIH2624
Protein: gedA (Q0CCY5) [Aspergillus terreus, Aspergillus terreus NIH2624]
Natural substrates and products: S-adenosyl-L-methionine + emodin -> S-adenosyl-L-homocysteine + questin [Aspergillus terreus, Aspergillus terreus NIH2624]
Cofactors: S-adenosyl-L-methionine [Aspergillus terreus]
Variants: Y173A/R343A (the mutant produces questin plus 1-O-methylemodin from emodin) [Aspergillus terreus]
Subunits: homohexamer (6 * 56000, SDS-PAGE) [Aspergillus terreus]
Molecular weight: 365800 Da (gel filtration) [Aspergillus terreus]
Application: agriculture (the enzyme may be used for the production of physcion or other site-specific O-methylated anthraquinone derivatives with potential applications as biopesticides) [Aspergillus terreus]
Names used: GedA [Aspergillus terreus]

Qi, F.; Zhang, W.; Xue, Y.; Geng, C.; Jin, Z.; Li, J.; Guo, Q.; Huang, X.; Lu, X. Microbial production of the plant-derived fungicide physcion (2022), Metab. Eng., 74, 130-138.
Organisms: Aspergillus terreus, Aspergillus terreus HXN301
Natural substrates and products: S-adenosyl-L-methionine + emodin -> S-adenosyl-L-homocysteine + questin [Aspergillus terreus, Aspergillus terreus HXN301]
Cofactors: S-adenosyl-L-methionine [Aspergillus terreus]
Names used: 1-EOMT [Aspergillus terreus]; emodin-1-OH-O-methyltransferase [Aspergillus terreus]; GedA [Aspergillus terreus]